ywcC regulon
Bacillus subtilis 168, SubtiWiki

Locus: BSU_38220

Repressed targets (1):
- slrA (BSU_38229), antagonist of SinR and SlrR
